Protein: BTLA (B and T lymphocyte associated)
Species: Homo sapiens
Database: PhosphoSitePlus regulatory sites
Protein type: Membrane protein, integral
UniProt: Q7Z6A9

Modified sites with a known effect (4):
- Y226 phosphorylation: LLSETGIyDNDPDLC | function: phosphorylation | process: signaling pathway regulation | note: inhibits IL2 production, phosphorylation of CD3Z and CD28, and hence T cell signaling | PMID 32437509
- Y243 phosphorylation: MQEGSEVySNPCLEE | function: phosphorylation | process: signaling pathway regulation | note: inhibits IL2 production, phosphorylation of CD3Z and CD28, and hence T cell signaling | PMID 32437509
- Y257 phosphorylation: ENKPGIVyASLNHSV | function: phosphorylation | process: signaling pathway regulation | note: inhibits IL2 production, phosphorylation of CD3Z and CD28, and hence T cell signaling | PMID 32437509
- Y282 phosphorylation: VKEAPTEyASICVRS | function: phosphorylation | process: signaling pathway regulation | note: inhibits IL2 production, phosphorylation of CD3Z and CD28, and hence T cell signaling | PMID 32437509
